Reaction: ATP:sulfate adenylyltransferase
KEGG reaction R00529

## Equation
ATP + Sulfate <=> Diphosphate + Adenylyl sulfate

## Compounds
ATP (C00002, C10H16N5O13P3)
Diphosphate (C00013, H4P2O7)
Sulfate (C00059, H2SO4)
Adenylyl sulfate (C00224, C10H14N5O10PS)

## Substrate-product pairs
Sulfate / Adenylyl sulfate (RC02809)

## Pathways
Purine metabolism (map00230)
Monobactam biosynthesis (map00261)
Sulfur metabolism (map00920)
Metabolic pathways (map01100)
Biosynthesis of secondary metabolites (map01110)
Microbial metabolism in diverse environments (map01120)
Sulfur cycle (map01320)

## Modules
Assimilatory sulfate reduction, sulfate => H2S (M00176)
Dissimilatory sulfate reduction, sulfate => H2S (M00596)
Assimilatory sulfate reduction, plants, sulfate => H2S (M00987)

## Enzymes
sulfate adenylyltransferase (EC 2.7.7.4)

## Orthologs
bifunctional enzyme CysN/CysC (cysNC, K00955)
sulfate adenylyltransferase subunit 1 (cysN, K00956): E. coli cysN
sulfate adenylyltransferase subunit 2 (cysD, K00957): E. coli cysD
sulfate adenylyltransferase (sat, met3, K00958): budding yeast MET3
3'-phosphoadenosine 5'-phosphosulfate synthase (PAPSS, K13811): human PAPSS2, PAPSS1; Arabidopsis APS2, APS1, APS3, APS4

## Cross-references
RHEA: 18136
